Target: TAFA1
Organism: Homo sapiens
Identifier: Q7Z5A9
Protein name: Chemokine-like protein TAFA-1

Regulation collected from pathway and interaction resources:
- FOXP3 (Forkhead box protein P3) regulates transcription of TAFA1 [HTRIdb; PMID 20554955]
- hsa-miR-125b targets the mRNA of TAFA1 [miRecords; PMID 18056640]

Intercellular roles and location: ecm, extracellular, intracellular, ligand, secreted